Caption: Schematic representation of the biosynthetic pathway of suberin in plants. The scheme is proposed based on previous evidence in the literature and shows all genes/enzymes listed in according to their known enzymatic reactions. The scheme presents genes/enzymes involved in suberin polyaliphatic monomers (blue), suberin polyphenolic monomers (pink), suberin monomer polymerization (orange), suberin monomer transport (gray) and regulation of the suberin pathway (red). Dashed lines represent more than one enzymatic step, while question marks above enzymatic reactions indicate that genes/enzymes involved in these reactions are yet to be defined. Gene/enzyme abbreviations: ASFT, ALIPHATIC SUBERIN FERULOYL TRANSFERASE; CYP, CYTOCHROME P450 (FATTY ACYL ω-HYDROXYLASE); FACT, FATTY ALCOHOL:CAFFEOYL-CoA CAFFEOYL TRANSFERASE; FAR, FATTY ACYL-CoA REDUCTASE; FHT, FATTY ALCOHOL HYDROXYCINNAMOYL TRANSFERASE; GELP, GDSL-type ESTERASE/LIPASE PROTEINS; GPAT, GLYCEROL-3-PHOSPHATE ACYLTRANSFERASE; KCS, β-KETOACYL-CoA SYNTHETASE; LTP, LIPID TRANSFER PROTEIN; LTPG, GLYCOSYLPHOSPHATIDYLINOSITOL (GPI)-ANCHORED LIPID TRANSFER PROTEIN. Species abbreviations: Ac, Actinidia chinensis; Ao, Avicennia officinalis; At, Arabidopsis thaliana; Md, Malus x domestica; Os, Oryza sativa; Qs, Quercus suber; So, Saccharum offcinarum; St, Solanum tuberosum.
Paper: The Key Enzymes in the Suberin Biosynthetic Pathway in Plants: An Update. Gal Nomberg, et al. Plants (Basel). 2022 Feb;11(3):392. PMC8839845, F3
Pathway figure: Key Enzymes in the Suberin Biosynthetic Pathway in Plants: An Update
